1-deoxy-D-xylulose 5-phosphate biosynthesis in Shigella boydii serotype 18 (strain CDC 3083-94 / BS512)

Class: Metabolic intermediate biosynthesis

Sub-pathway: 1-deoxy-D-xylulose 5-phosphate from D-glyceraldehyde 3-phosphate and pyruvate
Step 1 of 1: 1-deoxy-D-xylulose-5-phosphate synthase, gene dxs (SbBS512_E0341), UniProt B2U4M3, EC 2.2.1.7
  D-glyceraldehyde 3-phosphate + pyruvate + H(+) = 1-deoxy-D-xylulose 5-phosphate + CO2 [RHEA:12605]
  Cofactors: Mg(2+), thiamine diphosphate
  Evidence for the pathway: by sequence model
